Pathway: L-proline biosynthesis
Organism: Staphylococcus aureus (strain N315)

Class: Amino-acid biosynthesis

Sub-pathway: L-glutamate 5-semialdehyde from L-ornithine
Step 1 of 1: Ornithine aminotransferase 1, gene rocD1 (SA0179), UniProt P60296, EC 2.6.1.13
  a 2-oxocarboxylate + L-ornithine = L-glutamate 5-semialdehyde + an L-alpha-amino acid [RHEA:13877]
  Cofactors: pyridoxal 5'-phosphate
  Location: Cytoplasm
  Function: Catalyzes the interconversion of ornithine to glutamate semialdehyde.
  Evidence for the pathway: by sequence model
Step 1 of 1: Ornithine aminotransferase 2, gene rocD2 (SA0818), UniProt P60298, EC 2.6.1.13
  a 2-oxocarboxylate + L-ornithine = L-glutamate 5-semialdehyde + an L-alpha-amino acid [RHEA:13877]
  Cofactors: pyridoxal 5'-phosphate
  Location: Cytoplasm
  Function: Catalyzes the interconversion of ornithine to glutamate semialdehyde.
  Evidence for the pathway: by sequence model

Sub-pathway: L-proline from L-glutamate 5-semialdehyde
Step 1 of 1: Pyrroline-5-carboxylate reductase, gene proC (SA1334), UniProt Q7A5G8, EC 1.5.1.2
  L-proline + NADP(+) = (S)-1-pyrroline-5-carboxylate + NADPH + 2 H(+) [RHEA:14109]
  L-proline + NAD(+) = (S)-1-pyrroline-5-carboxylate + NADH + 2 H(+) [RHEA:14105]
  Location: Cytoplasm
  Function: Catalyzes the reduction of 1-pyrroline-5-carboxylate (PCA) to L-proline.
  Evidence for the pathway: by sequence model
